Complex: bZIP transcription factor complex, ATF1-BACH1
Organism: Homo sapiens
Complex Portal accession: CPX-6402
Also called: BACH1-ATF1 transcription factor complex
Assembly: Heterodimer

Transcription factor complex which binds to a specific DNA consensus sequence to regulate transcription. The DNA recognition sequence depends on the composition of the bZIP dimer with the complex either binding to the preferred region of one of the partners or to a novel bZIP cognate site.

Properties: Dimerization is mediated by the basic leucine-zipper (bZIP) 60-80 amino acid domain, consisting of a highly conserved DNA binding basic region and a more diversified leucine zipper dimerization region. The latter domain adopts an alpha helical structure where leucine, or leucine-like, side chains line up on the same side of the helix and interact with the alpha helix of the leucine zipper of the other family member to enable dimer formation. DNA binding specificity appears to be linked to low-affinity binding sites which guide transcription factors to their cognate target sites.

Gene Ontology: regulation of transcription by RNA polymerase II (GO:0006357); nucleus (GO:0005634); RNA polymerase II transcription regulatory region sequence-specific DNA binding (GO:0000977); DNA-binding transcription factor activity, RNA polymerase II-specific (GO:0000981); RNA polymerase II transcription regulator complex (GO:0090575)

Components:
BACH1 (Transcription regulator protein BACH1, UniProt O14867), 1 copy
ATF1 (Cyclic AMP-dependent transcription factor ATF-1, UniProt P18846), 1 copy

Evidence: physical interaction evidence used in manual assertion (ECO:0000353); intact:EBI-10890918
References: PMID 12871976, PMID 20102225, PMID 1655749, PMID 28186491, PMID 23661758